Organism: Corynebacterium glutamicum (strain ATCC 13032 / DSM 20300 / JCM 1318 / BCRC 11384 / CCUG 27702 / LMG 3730 / NBRC 12168 / NCIMB 10025 / NRRL B-2784 / 534)

Sub-pathway: 2-oxobutanoate from L-threonine
Step 1 of 1: L-threonine dehydratase biosynthetic IlvA, gene ilvA (Cgl2127), UniProt Q04513, EC 4.3.1.19
  L-threonine = 2-oxobutanoate + NH4(+) [RHEA:22108]
  Cofactors: pyridoxal 5'-phosphate
  Function: Catalyzes the anaerobic formation of alpha-ketobutyrate and ammonia from threonine in a two-step reaction. The first step involved a dehydration of threonine and a production of enamine intermediates (aminocrotonate), which tautomerizes to its imine form (iminobutyrate). Both intermediates are unstable and short-lived. The second step is the nonenzymatic hydrolysis of the enamine/imine intermediates to form 2-ketobutyrate and free ammonia. In the low water environment of the cell, the second step is accelerated by RidA (By similarity).

Sub-pathway: L-isoleucine from 2-oxobutanoate
Step 1 of 4: Acetolactate synthase large subunit, gene ilvB (Cgl1271), UniProt P42463, EC 2.2.1.6
  2 pyruvate + H(+) = (2S)-2-acetolactate + CO2 [RHEA:25249]
  Cofactors: Mg(2+), thiamine diphosphate
Step 2 of 4: Ketol-acid reductoisomerase (NADP(+)), gene ilvC (Cgl1273), UniProt Q57179, EC 1.1.1.86
  (2R)-2,3-dihydroxy-3-methylbutanoate + NADP(+) = (2S)-2-acetolactate + NADPH + H(+) [RHEA:22068]
  (2R,3R)-2,3-dihydroxy-3-methylpentanoate + NADP(+) = (S)-2-ethyl-2-hydroxy-3-oxobutanoate + NADPH + H(+) [RHEA:13493]
  Cofactors: Mg(2+)
  Evidence for the pathway: by sequence model
Step 3 of 4: Dihydroxy-acid dehydratase, gene ilvD (Cgl1268), UniProt Q8NQZ9, EC 4.2.1.9
  (2R)-2,3-dihydroxy-3-methylbutanoate => 3-methyl-2-oxobutanoate + H2O [RHEA:24809]
  (2R,3R)-2,3-dihydroxy-3-methylpentanoate => (S)-3-methyl-2-oxopentanoate + H2O [RHEA:27694]
  Cofactors: [2Fe-2S] cluster, Mg(2+)
  Evidence for the pathway: by sequence model

Pathway: L-isoleucine biosynthesis (amino-acid biosynthesis) in Corynebacterium glutamicum (strain ATCC 13032 / DSM 20300 / JCM 1318 / BCRC 11384 / CCUG 27702 / LMG 3730 / NBRC 12168 / NCIMB 10025 / NRRL B-2784 / 534).
